Biosynthesis of caulonodin I, caulonodin II in Caulobacter sp. K31

Organism: Caulobacter sp. K31 (NCBI taxon 366602)
Biosynthetic class: ribosomal, unmodified
Locus: CP000928.1, positions 106717-115769
Annotation: completeness unknown, quality questionable.

Compounds
- caulonodin I
- caulonodin II

Genes, in cluster order
- Caul_5189 (ABZ74309.1; 981 aa, + strand): TonB-dependent receptor. predicted role: transport
- Caul_5190 (ABZ74310.1; 680 aa, + strand): Dipeptidyl aminopeptidase/acylaminoacyl-peptidase-like protein. predicted role: biosynthetic, additional; domains Peptidase_S9
- Caul_5191 (ABZ74311.1; 579 aa, - strand): asparagine synthase. predicted role: biosynthetic; domains Asn_synthase
- Caul_5192 (ABZ74312.1; 219 aa, - strand): conserved hypothetical protein. predicted role: biosynthetic; domains Lasso_Fused_RRE, PF13471
- Caul_5193 (ABZ74313.1; 44 aa, - strand): hypothetical protein
- Caul_5194 (ABZ74314.1; 44 aa, - strand): hypothetical protein
- Caul_5195 (ABZ74315.1; 251 aa, - strand): transcriptional regulator, GntR family
- Caul_5196 (ABZ74316.1; 76 aa, - strand): hypothetical protein

References: PMID 23897438